Target: CENPI
Organism: Homo sapiens
Identifier: Q92674
Protein name: Centromere protein I

Regulation collected from pathway and interaction resources:
1. Binding partners, no direction known: CENPK [HINT, IntAct; PMID 33961781, 35420891, 35525244, 36085283, 24981860]

Intercellular roles and location: intracellular, transmembrane